XXBobCopyTrmE

Functional roles, each with the reactions it catalyses.

Formate dehydrogenase chain D (EC 1.2.1.2)
  rxn00371: NAD + Formate <=> NADH + CO2
Quinolinate synthetase (EC 4.1.99.-)
  rxn02988: Glycerone-phosphate + Iminoaspartate => 2 H2O + Phosphate + H+ + Quinolinate
Succinate dehydrogenase iron-sulfur protein (EC 1.3.99.1)
  rxn00288: Fumarate + FADH2 => FAD + Succinate
  rxn08527: Fumarate + Menaquinol 8 => Succinate + Menaquinone 8
  rxn08528: Fumarate + 2-Demethylmenaquinol 8 <=> Succinate + 2-Demethylmenaquinone 8
  rxn09272: Succinate + Ubiquinone-8 => Fumarate + Ubiquinol-8
  rxn10126: FADH2 + Ubiquinone-8 => FAD + Ubiquinol-8
Cysteine desulfurase (EC 2.8.1.7)
  rxn09310: ATP + L-Tyrosine + L-Cysteine + 1-deoxy-D-xylulose5-phosphate => H2O + CO2 + PPi + AMP + L-Alanine + H+ + 4-Methyl-5--2-phosphoethyl-thiazole + 4-Hydroxy-benzylalcohol

Class: Experimental Subsystems